ABC1, ABC2, ABC3 Superfamilies (Transporter Classification Database)

as well as the ECF sub-superfamily are all included within the functional ABC superfamily, TC#3.A.1. Their descriptions and constituent families are presented in paragraphs 3 and 4 of the superfamily description under TC#3.A.1. The ABC2 uptake Superfamily includes proteins in TC families 2.A.87 (P-RFT) and 2.A.88 (VUT or ECF).
For efflux systems see: (Wang, B., M. Dukarevich, E.I. Sun, M.R. Yen, and M.H. Saier, Jr. (2009). Membrane porters of ATP-binding cassette transport systems are polyphyletic. J. Membr. Biol. 231: 1-10.) for more details.
For uptake systems see: (Zheng, W.H., A. Västermark, M.A. Shlykov, V. Reddy, E.I. Sun, and M.H. Saier, Jr. (2013). Evolutionary relationships of ATP-Binding Cassette (ABC) uptake porters. BMC Microbiol 13: 98.) for more details.
2.A.87 - The Prokaryotic Riboflavin Transporter (P-RFT) Family
2.A.88 - The Vitamin Uptake Transporter (VUT or ECF) Family
3.A.1 - The ATP-binding Cassette (ABC) Superfamily